Acyl-protein thioesterase 1 (gene LYPLA1, UniProt Q3MHR0, BMDBP01137)

Organism: Bos taurus
Type: enzyme
EC: 3.1.2.-, 3.1.2.22
General function: Involved in hydrolase activity
Specific function: Hydrolyzes fatty acids from S-acylated cysteine residues in proteins such as trimeric G alpha proteins or HRAS. Has depalmitoylating activity toward KCNMA1. Has low lysophospholipase activity (By similarity).

Reactions:
LysoPC(16:0/0:0) => Citicoline

Associated metabolites:
Palmitic acid

Pathways:
Phospholipid Biosynthesis (SMP0087228)